Curated chemical-gene interactions, Comparative Toxicogenomics Database (part 1 of 5)
Organism: Homo sapiens

The compound results in increased expression of mRNA:
- ABHD12, ABHD3, ADM, AFTPH, ANP32B, AP4E1, ARGLU1, ARL1, AURKB, AZI2, BBS5, BCL9, BCORL1, BLOC1S2, BMP4, BNC2, BORA, BRCA1, BTD, C11orf96, C14orf119, C18orf54, C2orf42, C5orf34, CABYR, CACYBP, CBX8, CDR1, CDV3, CDYL, CENPH, CEP78, CES1, CFAP300, CHRM2, CMKLR2, CTR9, DDX18, DEPDC7, DNA2, DNER, ECT2, EIF1, FAM174C, FGD4, FGF2, FGF7, CEP20, FOS, FOXC2, GINS1, GON7, GRIK2, H4C9, HELB, HMGB2, HRH1, HROB, IWS1, KIT, KRT7, LIAT1, MAPK8IP1, MASTL, MIS12, MIX23, MUCL3, NBPF14, NUCLEOLIN, NDE1, NEFH, NEFM, NES, NUF2, ORC3, ORC5, ORC6, PA2G4P4, PCM1, PCNA, PIK3CB, RBBP6, RPS6KA1, RPS6KA5, SEMA3F, SEMA6D, SOX9, SPATA31H1, SPHK2, TP53, TRPA1, TUFT1, ZHX2, ZNHIT1 (PMID 27918106)
- ALOXE3, AREG, ARG2, ARRDC3, BAX, BECN1, C10orf55, C6orf141, CASP9, CCL20, CCN2, CEBPB, CSF3, CXCL1, CXCL2, CXCL3, DUSP1, DUSP4, DUSP5, DUSP6, ELF3, ELL2, ERRFI1, FOXD1, GADD45B, HAS2, IER3, IL1A, IL24, IL6, KDM7A, KLF6, KRTAP2-3, LCE1F, LCN2, LIF, LURAP1L, MMP10, MT1F, MT1JP, MT2A, NFKBIZ, NR1D1, NUPR1, ODC1, OSBP2, PHLDA1, PHLDB2, PNLIPRP3, PRPH, RASD1, RHOV, S100P, SERPINB2, SLC30A1, SPRR1B, SPRR2D, STC2, TNFAIP3, TRIB1, TRIML2, TRPV3, UPP1, ZFP36 (PMID 33244087)
- ASNS, ATF3, CHAC1, CTH, DDIT3, DDIT4, DNAJB1, DNAJB4, DNAJB9, EGR1, FBXO32, FOSB, GADD45A, GDF15, HERPUD1, HMOX1, HSPA1A, HSPA1B, HSPA6, HSPA7, KLF4, MT1E, MT1G, MT1H, MT1M, MT1X, NFIL3, PMAIP1, PPP1R15A, PPP1R3C, PSAT1, RND3, SESN2, TRIB3 (PMID 26504004)
- ABCC3, ADH7, BLVRB, FTH1, FTL, GCLC, GCLM, GPX2, GPX3, GSTP1, HBEGF, MAFF, MAFG, ME1, NQO1, PDGFB, PPARD, PTGR1, SERPINA1, SLC2A10, SLC2A14, SLC2A3, SLC39A14, SLC39A7, SLC5A1, SLC5A2, SLC6A20, SLC6A9, SLC7A11, SQSTM1, SRXN1, TXN, TXNRD1 (PMID 31518892)
- C1QBP, E2F1, FKBP4, GLRX2, HSPB1, IDH3A, LACTB, MAP1B, MAPKAP1, MECR, MRPL44, MRPL54, MRPS10, MRPS18C, MRPS28, MTERF1, MTG1, NDUFC2, NDUFV3, NFE2L2, OPA1, PARD3B, PSMC4, RAPH1, RHOT2, SDHC, STIP1, STK25, TIMM8B, TIMM9, TRAP1, TSFM (PMID 27714895)
- ACE, ADAM9, ECE1, HSP90AB1, HSP90B1, HSPA2, HSPA4, HSPA5, HSPA8, IDE, TMED10, UBB, UBE2A, UBE2B, UBE2D1, UBE2D2, UBE2D3, UBE2E1, UBE2E2, UBE2V2, UBE3A (PMID 28025562)
- APP, ATF4, CLU, CYP19A1, F3, IFNA2, IFNG, IFNL1, IRF3, IRF7, MAGI1, NONO, NTRK1, PPRC1, STAT1, STING1, TNF, ZBTB10 (PMID 39894194)
- CDKN1A, CDKN2A, CDKN2B, CTSB, CXCL5, E2F7, EREG, GADD45G, IL15, IL1B, KITLG, LAMA1, LAMC2, MMP1, NGF, NRG1, SFN, VEGFA (PMID 36519830)
- CYLD, FURIN, MAP3K3, MTOR, NCOR1, PPP1CB, RIPK1, SMURF2, SPPL2A, STRAP, TGFBR1, TNFRSF1A, USP21, XPO1 (PMID 31801206)
- AKT1, ANPEP, CD276, CD47, CD55, HSP90AA1, ITGB1, MDM2, NFKBIA, NT5E, PIK3CA (PMID 27932991)
- ALPL, COL1A1, COL3A1, DMP1, DSPP, FLT1, RUNX2, SPP1 (PMID 33872753)
- CASP3, GAS7, MIR1972-2, PTEN (PMID 30713602)
- DCT, MITF, TYR, TYRP1 (PMID 28601556)
- IDO1, KMO, SLC22A3 (PMID 38663822)
- MYH6, MYOG, TNNT1 (PMID 30074247)
- ICAM1, TIMP1 (PMID 22198381)
- MAP2K2, RELB (PMID 32992648)
- PPARG, PTGS2 (PMID 23220503)
- BCL2 (PMID 38342230)
- CASP7 (PMID 34575494)
- CXCL8 (PMID 30235802)
- CYP1A1 (PMID 26187180)
- HIF1A (PMID 34302491)
- PPFIA2 (PMID 30879928)

The compound results in decreased expression of mRNA:
- ABCB6, ACTRT3, ALG6, APOL1, ATAD5, BCL2, BMP4, BRCA1, C21orf58, CASP8AP2, CCDC142, CCDC8, CCNE1, CCNF, CCNT2-AS1, CDKN2C, CDT1, CHST14, CNIH2, CROT, DGCR8, DIDO1, DIO2, DSCC1, E2F1, E2F2, EID2, EPN3, FADD, FAM111B, FAM217B, FEN1, FGD3, FGF1, FITM2, GGT6, GINS2, GOLGA2P5, GPR135, H1-5, H2AC11, H2AC12, H2AC14, H2AC16, H2AC17, H2AC4, H3C1, H3C12, H3C3, H4C1, H4C2, H4C4, HNRNPA1P33, HPS6, HSPA2, HTR1D, JPH2, KLHL3, LFNG, LRRC45, LY6D, LYSMD1, MCM2, NGFR, NRARP, NT5DC2, ORC1, PALLD, PARP1, PCNA, PCYOX1, PER3, PPP1R10, PRAME, PRR5L, PRXL2B, S1PR5, SERTAD4, SKP2, SLC27A3, SLC38A10, SLC47A2, SLFN12, SMO, ST3GAL2, SUOX, SUV39H1, TNNI2, TRIM59, TXNIP, VSNL1, XRCC2, ZNF341, ZNF346, ZNF367, ZNF488, ZNF599 (PMID 33244087)
- ATRIP, BLM, BRIP1, BUB1, BUB1B, CCDC7, CCNB1, CCNB2, CCND3, CCNE2, CDC20, CDC25A, CDC25B, CDC25C, CDC45, CDC6, CDCA5, CDK1, CDK2, CDKN3, CHEK1, CHEK2, DBF4, DCLRE1B, DNA2, EME1, ERCC6, EXO1, FANCA, FANCB, FANCC, FANCD2, FANCG, FANCI, FANCM, GTSE1, LIG1, MAD2L1, MCM10, MCM3, MCM4, MCM5, MCM6, MCM7, MCM8, MRE11, MSH2, MSH6, NEIL3, ORC6, PKMYT1, PLK1, POLA1, POLA2, POLD1, POLD3, POLE, POLE2, POLE3, PRIM1, PRIM2, PTTG1, RAD51, RAD54B, RAD54L, RBL1, RFC2, RFC3, RFC4, RFC5, RNASEH2A, RPA1, RPA2, RPA3, RRM2, SMC1A, TFDP1, TTK, UNG, WEE1, XRCC3 (PMID 36519830)
- ALCAM, APAF1, AQP1, ATAT1, BAD, BCL2L13, BID, BRCC3, CAPN3, CARD16, CARD8, CASP1, CASP4, CASP6, CASP8, CD109, CD151, CD40, CD44, CD46, CD59, CD68, CD81, CD82, CD99, CYCS, DDT, FLT3LG, GAS1, GNG10, H1-10, HLA-H, IFI6, IFNGR1, IFNGR2, IL11RA, IL13RA1, IL18, IL1B, IL1R1, IL6ST, ING4, LY96, MAPK1, MIEN1, MMP3, MYD88, NFKB2, NLRP3, PDCL3, PLGRKT, PTN, PYCARD, RELA, SIVA1, STAT3, STAT6, THY1, TNFRSF10B, TNFRSF11B, TNFRSF12A, TNFRSF19, WWOX (PMID 27932991)
- BCL7B, CBFB, CCNDBP1, CDK5, CDK5RAP1, CDKN1A, CSAD, DAGLB, ENY2, GALC, HMGA2, JAM2, MCRS1, MGLL, MSX1, OGFR, PCGF1, PCGF2, PCID2, PDGFC, PIN4, PLXNB3 (PMID 27918106)
- AR, CDK19, CITED2, CKAP2L, CYP11A1, E2F3, ELDR, ESR1, KDM1A, PNPT1, RABL6, RARA, RNASEH2B, SOX9, SRD5A1, STAR, TBX2, TFRC, TNFRSF9, TREX1, TRIM24 (PMID 39894194)
- CABIN1, CTSB, DIABLO, FIS1, GRIA3, HSPA13, HTRA2, MAPK12, MAPK14, MICAL1, MICAL2, MICAL3, NLRX1, PPP3CC, STRADA, STRADB, SURF1, TARBP2, TRAK2, VDAC1 (PMID 27714895)
- APH1A, BACE1, CAMK2A, CAMK2B, CAPN1, CAPN2, CDK5R1, DYRK1A, GSK3B, MAPT, NCSTN, PSEN1, PSEN2, PSENEN (PMID 28025562)
- CHUK, CLIP3, MAP3K7, PIK3CD, RACK1, RPS27A, SHARPIN, SQSTM1, TYK2, UBA52, UBC, WWTR1 (PMID 31801206)
- BRCA2, CCNA2, ELK1, ERBB2, MAP2K1, RAF1, RHOA (PMID 32992648)
- AKT1, BCL2L1, MIRLET7A1, MYCN, SIRT2, TP53 (PMID 30713602)
- KYAT1, MAOA, SLC6A4, SLC7A5 (PMID 38663822)
- BSG (PMID 27769052)
- CMPK2 (PMID 34269108)
- MMP9 (PMID 34575494)
- SERPINE1 (PMID 20668920)
- WT1 (PMID 34871667)

The compound results in increased expression of protein:
- AP3B1, ASPH, CCAR1, CCT6A, CRYZ, DDX46, DLG2, ERH, EXOSC4, CYRIB, FAR1, GFM2, H2AC20, H2AJ, HACD3, HIP1, KPNA4, LAMP1, MOB4, MYH3, NUP50, PCBP1, PDCD11, PHB1, PPA1, PPP5C, PYM1, RFC3, RPL13A, RPL13AP3, RPL15, RPL18, RPL29, RPL30, RPS12, SEC61B, SERPINB4, SETX, SF3A1, SLC25A1, SORT1, TARS1, TCOF1, TRA2A, TUBB, USP5, UTP18, ZNF207 (PMID 34122009)
- BGLAP, CLDN1, CLDN4, COL1A1, DLX5, RUNX2, SP7, SPP1, TJP1 (PMID 32656944)
- APAF1, ATM, BAD, BAX, CDKN1A, CYCS (PMID 31349651)
- DIABLO, HSP90B1, HSPA5, NUPR1 (PMID 31699976)
- GSTP1, NFE2L2, SQSTM1, TXN (PMID 31518892)
- ATG7, BECN1, TFRC (PMID 38583854)
- CHRM2, NEFM, TP53 (PMID 27918106)
- DCT, MITF, TYRP1 (PMID 28601556)
- BCL2, CNR1 (PMID 27932991)
- CDKN2A, IL6 (PMID 36519830)
- ICAM1, TIMP1 (PMID 22198381)
- TGFB1, TNF (PMID 31801206)
- CASP7 (PMID 34575494)
- CXCL8 (PMID 30235802)
- DDIT3 (PMID 29441458)
- F3 (PMID 27556861)
- HMOX1 (PMID 30349652)
- IDO1 (PMID 38663822)
- LAIR1 (PMID 36810933)
- PTEN (PMID 30713602)
- PTGS2 (PMID 23220503)

The compound results in decreased expression of protein:
- ACADVL, ACTR3, ACTR5, ALDH9A1, ALDOC, AP1M1, ATP5F1A, CYB5R3, DLST, ENDOD1, ERAP1, EZR, G6PD, HMGCS1, HRC, KIF5C, MAT2A, MCM2, MVP, PGAM5, PLCG1, PLEC, RAVER1, RBBP4, RBM17, RIC8A, RPL21, RPS3, SLC25A13, SLC2A1, SMARCB1, SPTB, TAGLN2, TLN2, TM9SF2, TOMM34, TRIM28, TRMT13, UBAP2L, VASP, XPO7, ZFR, ZKSCAN7 (PMID 34122009)
- BAX, CASP1, IL18, NLRP3 (PMID 27932991)
- BCL2, CCNE1, CDK2, TP53 (PMID 31349651)
- CCND3, CDK4, CDK6, WT1 (PMID 34871667)
- BCL2, CDC42, RAC1 (PMID 37625625)
- CCND1, MTOR (PMID 30007266)
- CMPK2, GSDMD (PMID 34269108)
- GPX4, SLC7A11 (PMID 38583854)
- KYAT1, MAOA (PMID 38663822)
- NDUFA9, XIAP (PMID 31699976)
- ALB (PMID 39233107)
- BACH1 (PMID 31518892)
- FAAH (PMID 33817834)
- GSK3B (PMID 28025562)
- ID1 (PMID 24910342)
- MMP9 (PMID 34575494)
- PPARG (PMID 28853159)
- SQSTM1 (PMID 27769052)

The compound results in decreased activity of protein:
- CYP1A1, CYP1A2, CYP2B6, CYP2C19, CYP2C9, CYP3A4, CYP3A5 (PMID 24667653)
- SCN1A, SCN2A, SCN3A, SCN4A, SCN5A, SCN8A, SCN9A (PMID 30219789)
- CAT, GSR (PMID 32752303)
- ABCC1 (PMID 18619955)
- CHRNA7 (PMID 24140434)
- CYP19A1 (PMID 31953017)
- CYP2D6 (PMID 21821735)

The compound affects the expression of mRNA:
- CHROMR, IFNAR1, IFNB1, IRGM, MAPK7, SMARCA4, SREBF1, TARDBP (PMID 39894194)
- BAX, CDKN1A, CNR1, GPR55 (PMID 38342230)
- AQP4 (PMID 31054246)
- CNR2 (PMID 32733202)

The compound results in decreased phosphorylation of protein:
- MAPK1, MAPK14, MAPK3, PTK2 (PMID 37625625)
- AKT1, RPS6 (PMID 28392768)
- MTOR (PMID 36810933)

The compound results in increased phosphorylation of protein:
- CREB1, MAPK1, MAPK3 (PMID 28601556)
- AKT1, STAT3 (PMID 33817834)
- EIF2AK3, ERN1 (PMID 31699976)

The compound results in increased cleavage of protein:
- CASP3, CASP9 (PMID 31349651)
- CASP7 (PMID 33244087)
- CASP8 (PMID 31699976)
- PARP1 (PMID 29441458)

The compound results in increased activity of protein:
- CASP9 (PMID 34302491)
- GLB1 (PMID 36519830)
- TRPA1 (PMID 30074247)
- TRPV1 (PMID 11606325)
- TRPV2 (PMID 18550765)

The compound affects the expression of protein:
- AKT1, CDK1, MAPK1, MAPK3 (PMID 26504004)

The compound results in decreased secretion of protein:
- IL1B, TNF (PMID 34269108)
- SERPINE1 (PMID 20668920)

The compound metabolite results in decreased activity of protein:
- TOP2A, TOP2B (PMID 29272108)

The compound results in increased secretion of protein:
- ANGPT1 (PMID 32656944)

The compound affects the localization of protein:
- DIABLO (PMID 31699976)

The compound results in decreased expression of protein modified form:
- GSK3B (PMID 28025562)

The compound results in increased expression of protein modified form:
- H2AX (PMID 27769052)

The compound analog binds to protein:
- PPARG (PMID 30033591)

The compound results in increased localization of protein:
- RELA (PMID 33864076)

The compound affects the activity of protein:
- TRPV4 (PMID 33629929)

The compound results in increased ubiquitination of protein:
- XIAP (PMID 31699976)

Interactions in context:
- [Dronabinol co-treated with the compound] results in increased expression of ABL2 mRNA (PMID 26504004)
- [the compound co-treated with moringin] results in decreased expression of ACIN1 mRNA (PMID 30096889)
- AHR protein affects the reaction [the compound results in increased expression of CYP1A1 mRNA] (PMID 26187180)
- [the compound co-treated with moringin] results in increased expression of AIFM1 mRNA (PMID 30096889)
- the compound inhibits the reaction [TNF protein results in decreased expression of AIMP1 mRNA] (PMID 31250491)
- [Cuprizone co-treated with the compound] results in decreased expression of AK1 protein (PMID 34122009)
- Acetylcysteine inhibits the reaction [the compound results in decreased phosphorylation of AKT1 protein] (PMID 36810933)
- AM 251 inhibits the reaction [the compound results in increased phosphorylation of AKT1 protein] (PMID 33817834)
- the compound results in decreased phosphorylation of and results in decreased expression of AKT1 protein modified form (PMID 34575494)
- LAIR1 protein affects the reaction [the compound results in decreased phosphorylation of AKT1 protein] (PMID 36810933)
- [Oxygen co-treated with Ozone co-treated with the compound] results in decreased expression of AKT1 mRNA (PMID 32992648)
- tanespimycin affects the reaction [the compound affects the expression of AKT1 protein] (PMID 26504004)
- VER 155008 affects the reaction [the compound affects the expression of AKT1 protein] (PMID 26504004)
- [the compound co-treated with moringin] results in increased expression of AKT1S1 mRNA (PMID 30096889)
- [Oxygen co-treated with Ozone co-treated with the compound] results in decreased expression of AKT2 mRNA (PMID 32992648)
- [the compound co-treated with moringin] results in decreased expression of APAF1 mRNA (PMID 30096889)
- [the compound co-treated with moringin] results in decreased expression of APBB3 mRNA (PMID 30096889)
- [the compound co-treated with moringin] results in decreased expression of APP mRNA (PMID 30096889)
- [Dronabinol co-treated with the compound] inhibits the reaction [[APP gene mutant form co-treated with PSEN1 gene mutant form] results in decreased expression of GABRA1 protein] (PMID 27567873)
- [Dronabinol co-treated with the compound] results in decreased susceptibility to [APP gene mutant form co-treated with PSEN1 gene mutant form] (PMID 27567873)
- [Dronabinol co-treated with the compound] results in decreased susceptibility to [[APP gene mutant form co-treated with PSEN1 gene mutant form] results in decreased expression of GRIA2 protein] (PMID 27567873)
- [Dronabinol co-treated with the compound] results in decreased susceptibility to [[APP gene mutant form co-treated with PSEN1 gene mutant form] results in decreased expression of SNAP25 protein] (PMID 27567873)
- [Dronabinol co-treated with the compound] results in decreased susceptibility to [[APP gene mutant form co-treated with PSEN1 gene mutant form] results in increased expression of DLG4 protein] (PMID 27567873)
- [the compound co-treated with TNF protein co-treated with IFNG protein] results in increased expression of AQP3 mRNA (PMID 31054246)
- the compound inhibits the reaction [[TNF protein co-treated with IFNG protein] results in increased expression of AQP3 mRNA] (PMID 31054246)
- [Dronabinol co-treated with the compound] results in increased expression of ASNS mRNA (PMID 26504004)
- [Dronabinol co-treated with the compound] results in increased expression of ATF3 mRNA (PMID 26504004)
- [PSEN1 protein affects the susceptibility to the compound] which affects the expression of ATG4A mRNA (PMID 33096116)
- [the compound co-treated with moringin] results in decreased expression of ATM mRNA (PMID 30096889)
- [the compound co-treated with moringin] results in increased expression of ATP1A1 mRNA (PMID 30096889)
- [Cuprizone co-treated with the compound] results in increased expression of ATP5PO protein (PMID 34122009)
- [Cuprizone co-treated with the compound] results in decreased expression of ATP6V1A protein (PMID 34122009)
- BACH1 protein affects the reaction [the compound results in increased expression of HMOX1 mRNA] (PMID 31518892)
- BACH1 protein affects the reaction [the compound results in increased expression of HMOX1 protein] (PMID 31518892)
- leptomycin B inhibits the reaction [the compound results in decreased expression of BACH1 protein] (PMID 31518892)
- [the compound co-treated with moringin] results in decreased expression of BAD mRNA (PMID 30096889)
- [the compound co-treated with moringin] results in decreased expression of BAX mRNA (PMID 30096889)
- the compound inhibits the reaction [perfluorooctane sulfonic acid results in increased expression of BAX mRNA] (PMID 36988283)
- the compound inhibits the reaction [perfluorooctane sulfonic acid results in increased expression of BAX protein] (PMID 36988283)
- iodopravadoline inhibits the reaction [the compound results in decreased expression of BAX protein] (PMID 27932991)
- Rimonabant inhibits the reaction [the compound results in decreased expression of BAX protein] (PMID 27932991)
- [Cuprizone co-treated with the compound] results in decreased expression of BAZ1B protein (PMID 34122009)
- the compound inhibits the reaction [perfluorooctane sulfonic acid results in decreased expression of BCL2 mRNA] (PMID 36988283)
- the compound inhibits the reaction [perfluorooctane sulfonic acid results in decreased expression of BCL2 protein] (PMID 36988283)
- [the compound co-treated with moringin] results in increased expression of BCL2A1 mRNA (PMID 30096889)
- [the compound co-treated with moringin] results in increased expression of BCL2L1 mRNA (PMID 30096889)
- [the compound results in increased expression of MIR1972-2 mRNA] which results in decreased expression of BCL2L1 mRNA (PMID 30713602)
- [the compound co-treated with moringin] results in increased expression of BDNF protein (PMID 30096889)
- [PSEN1 protein affects the susceptibility to the compound] which results in increased expression of BECN1 protein (PMID 33096116)
- [the compound co-treated with moringin] results in decreased expression of BIRC2 mRNA (PMID 30096889)
- [the compound co-treated with moringin] results in increased expression of BIRC5 mRNA (PMID 30096889)
- the compound inhibits the reaction [TNF protein results in increased expression of BMP2 mRNA] (PMID 31250491)
- [the compound co-treated with moringin] results in decreased expression of BRAF mRNA (PMID 30096889)
- [Oxygen co-treated with Ozone co-treated with the compound] results in decreased expression of BRAF mRNA (PMID 32992648)
- [the compound co-treated with moringin] results in increased expression of BRCA1 mRNA (PMID 30096889)
- the compound inhibits the reaction [[Oxygen co-treated with Ozone] results in increased expression of BRCA2 mRNA] (PMID 32992648)
- [Oxygen co-treated with Ozone] inhibits the reaction [the compound results in decreased expression of BRCA2 mRNA] (PMID 32992648)
- the compound promotes the reaction [Dronabinol results in decreased expression of BSG mRNA] (PMID 27769052)
- carfilzomib promotes the reaction [[Dronabinol co-treated with the compound] results in decreased expression of BSG mRNA] (PMID 27769052)
- [Dronabinol co-treated with the compound] results in decreased expression of BSG mRNA (PMID 27769052)
- Dronabinol promotes the reaction [the compound results in decreased expression of BSG mRNA] (PMID 27769052)
- the compound inhibits the reaction [TNF protein results in decreased expression of C5 mRNA] (PMID 31250491)
- [Cuprizone co-treated with the compound] results in decreased expression of CAPN2 protein (PMID 34122009)
- 2-chloro-5-nitrobenzanilide inhibits the reaction [the compound inhibits the reaction [Lipopolysaccharides results in increased activity of CASP1 protein]] (PMID 34269108)
- AM 251 inhibits the reaction [the compound inhibits the reaction [Lipopolysaccharides results in increased expression of CASP1 protein]] (PMID 34269108)
- the compound binds to and results in decreased activity of CASP1 protein (PMID 33955754)
- the compound inhibits the reaction [Hydrogen Peroxide results in increased expression of CASP1 mRNA] (PMID 33955754)
- the compound inhibits the reaction [Lipopolysaccharides results in increased activity of CASP1 protein] (PMID 34269108)
- the compound inhibits the reaction [Lipopolysaccharides results in increased expression of CASP1 protein] (PMID 34269108)
- iodopravadoline inhibits the reaction [the compound results in decreased expression of CASP1 protein] (PMID 27932991)
- Rimonabant inhibits the reaction [the compound results in decreased expression of CASP1 protein] (PMID 27932991)
- [the compound co-treated with moringin] results in decreased expression of CASP10 mRNA (PMID 30096889)
- [the compound co-treated with moringin] results in increased expression of CASP2 mRNA (PMID 30096889)
- Acetylcysteine inhibits the reaction [the compound results in increased cleavage of CASP3 protein] (PMID 32708634)
- [bafilomycin A1 co-treated with the compound] results in increased cleavage of CASP3 protein (PMID 33076330)
- [the compound co-treated with bafilomycin A1] results in increased cleavage of CASP3 protein (PMID 32708634)
- the compound inhibits the reaction [perfluorooctane sulfonic acid results in increased cleavage of CASP3 mRNA] (PMID 36988283)
- the compound inhibits the reaction [perfluorooctane sulfonic acid results in increased expression of CASP3 mRNA] (PMID 36988283)
- [the compound results in decreased expression of MIRLET7A1 mRNA] which results in increased expression of CASP3 mRNA (PMID 30713602)
- [the compound results in decreased expression of MIRLET7A1 mRNA] which results in increased expression of CASP3 protein (PMID 30713602)
- DIABLO protein affects the reaction [the compound results in increased cleavage of CASP3 protein] (PMID 31699976)
- tin protoporphyrin IX inhibits the reaction [[bafilomycin A1 co-treated with the compound] results in increased cleavage of CASP3 protein] (PMID 33076330)
- tin protoporphyrin IX inhibits the reaction [the compound results in increased cleavage of CASP3 protein] (PMID 32708634)
- [the compound co-treated with moringin] results in decreased expression of CASP6 mRNA (PMID 30096889)
- [the compound co-treated with moringin] results in decreased expression of CASP7 mRNA (PMID 30096889)
- [the compound co-treated with moringin] results in decreased expression of CASP8 mRNA (PMID 30096889)
- 3-methyladenine inhibits the reaction [the compound results in increased activity of CASP9 protein] (PMID 34302491)
- [the compound co-treated with moringin] results in decreased expression of CASP9 mRNA (PMID 30096889)
- [Cuprizone co-treated with the compound] results in decreased expression of CCDC110 protein (PMID 34122009)
- the compound inhibits the reaction [TNF protein results in increased expression of CCL1 mRNA] (PMID 31250491)
- the compound inhibits the reaction [TNF protein results in increased expression of CCL17 mRNA] (PMID 31250491)
- [the compound co-treated with Pam(3)CSK(4) peptide] results in increased secretion of CCL2 protein (PMID 34740670)
- the compound inhibits the reaction [TNF protein results in increased expression of CCL2 mRNA] (PMID 31250491)
- the compound promotes the reaction [FSL-1 lipoprotein, synthetic results in increased secretion of CCL2 protein] (PMID 34740670)
- the compound inhibits the reaction [TNF protein results in increased expression of CCL20 mRNA] (PMID 31250491)
- the compound inhibits the reaction [TNF protein results in increased expression of CCL22 mRNA] (PMID 31250491)
- the compound inhibits the reaction [TNF protein results in decreased expression of CCL26 mRNA] (PMID 31250491)
- the compound inhibits the reaction [TNF protein results in increased expression of CCL5 mRNA] (PMID 31250491)
- the compound inhibits the reaction [TNF protein results in increased expression of CCL7 mRNA] (PMID 31250491)
- [Oxygen co-treated with Ozone co-treated with the compound] results in decreased expression of CCNA2 mRNA (PMID 32992648)
- the compound promotes the reaction [[Oxygen co-treated with Ozone] results in decreased expression of CCNB1 mRNA] (PMID 32992648)
- [the compound co-treated with moringin] results in increased expression of CCND1 mRNA (PMID 30096889)
- the compound promotes the reaction [[Oxygen co-treated with Ozone] results in decreased expression of CCND1 mRNA] (PMID 32992648)
- [Oxygen co-treated with Ozone co-treated with the compound] results in decreased expression of CCNE1 mRNA (PMID 32992648)
- the compound inhibits the reaction [TNF protein results in decreased expression of CCR6 mRNA] (PMID 31250491)
- [Cuprizone co-treated with the compound] results in decreased expression of CCT4 protein (PMID 34122009)
- [Cuprizone co-treated with the compound] results in decreased expression of CCT6A protein (PMID 34122009)
- [Cuprizone co-treated with the compound] results in decreased expression of CCT8 protein (PMID 34122009)
- [the compound co-treated with moringin] results in increased expression of CDC37 mRNA (PMID 30096889)
- [the compound co-treated with Dronabinol] results in increased expression of CDH1 protein (PMID 37567336)
- the compound inhibits the reaction [TNF protein results in increased expression of CDH1 mRNA] (PMID 31250491)
- the compound inhibits the reaction [TGFB1 protein results in increased expression of CDH2 mRNA] (PMID 32049991)
- [Dronabinol co-treated with the compound] inhibits the reaction [TGFB1 protein results in increased expression of CDH2 mRNA] (PMID 32049991)
- [the compound co-treated with moringin] results in increased expression of CDK1 mRNA (PMID 30096889)
- tanespimycin affects the reaction [the compound affects the expression of CDK1 protein] (PMID 26504004)
- VER 155008 affects the reaction [the compound affects the expression of CDK1 protein] (PMID 26504004)
- [Oxygen co-treated with Ozone co-treated with the compound] results in decreased expression of CDK2 mRNA (PMID 32992648)
- [Oxygen co-treated with Ozone co-treated with the compound] results in decreased expression of CDK4 mRNA (PMID 32992648)
- [the compound co-treated with moringin] results in decreased expression of CDKN1A mRNA (PMID 30096889)
- the compound promotes the reaction [[Oxygen co-treated with Ozone] results in increased expression of CDKN2A mRNA] (PMID 32992648)
- [Cuprizone co-treated with the compound] results in decreased expression of CEND1 protein (PMID 34122009)
- [Cuprizone co-treated with the compound] results in decreased expression of CEP290 protein (PMID 34122009)
- [the compound co-treated with moringin] results in decreased expression of CFLAR mRNA (PMID 30096889)
- [PSEN1 protein affects the susceptibility to the compound] which affects the expression of CFLAR mRNA (PMID 33096116)
- [Dronabinol co-treated with the compound] results in increased expression of CHAC1 mRNA (PMID 26504004)
- [the compound co-treated with moringin] results in decreased expression of CHEK2 mRNA (PMID 30096889)
- [the compound co-treated with moringin] results in increased expression of CHUK mRNA (PMID 30096889)
- [Cuprizone co-treated with the compound] results in decreased expression of CIRBP protein (PMID 34122009)
- [Cuprizone co-treated with the compound] results in decreased expression of CLIC1 protein (PMID 34122009)
- [the compound co-treated with moringin] results in decreased expression of CLIP1 mRNA (PMID 30096889)
- 2-chloro-5-nitrobenzanilide inhibits the reaction [the compound inhibits the reaction [Lipopolysaccharides results in increased expression of CMPK2 protein]] (PMID 34269108)
- the compound inhibits the reaction [Lipopolysaccharides promotes the reaction [PPARG protein binds to CMPK2 promoter]] (PMID 34269108)
- the compound inhibits the reaction [Lipopolysaccharides promotes the reaction [PPARG protein results in increased expression of CMPK2 mRNA]] (PMID 34269108)
- the compound inhibits the reaction [Lipopolysaccharides results in increased expression of CMPK2 protein] (PMID 34269108)
- [Cuprizone co-treated with the compound] results in decreased expression of CNP protein (PMID 34122009)
- AM 251 inhibits the reaction [the compound results in increased expression of CNR1 protein] (PMID 33817834)
- the compound analog binds to and results in decreased activity of CNR1 protein (PMID 30033591)
- the compound analog inhibits the reaction [3-(2-hydroxy-4-(1,1-dimethylheptyl)phenyl)-4-(3-hydroxypropyl)cyclohexanol binds to CNR1 protein] (PMID 30033591)
- CNR1 polymorphism affects the susceptibility to [Dronabinol co-treated with the compound] (PMID 31013550)
- CNR1 protein promotes the reaction [the compound results in decreased secretion of SERPINE1 protein] (PMID 20668920)
- the compound analog binds to and results in increased activity of CNR2 protein (PMID 30033591)
- the compound analog inhibits the reaction [3-(2-hydroxy-4-(1,1-dimethylheptyl)phenyl)-4-(3-hydroxypropyl)cyclohexanol binds to CNR2 protein] (PMID 30033591)
- CNR2 protein promotes the reaction [the compound results in decreased secretion of SERPINE1 protein] (PMID 20668920)
- the compound inhibits the reaction [TNF protein results in increased expression of COL3A1 mRNA] (PMID 31250491)
- the compound inhibits the reaction [TNF protein results in increased expression of COL4A1 mRNA] (PMID 31250491)

Compound: Cannabidiol (MeSH D002185)
